CTP biosynthesis via de novo pathway in Leifsonia xyli subsp. xyli (strain CTCB07)

Class: Pyrimidine metabolism

Sub-pathway: UDP from UMP (UMPK route)
Step 1 of 1: Uridylate kinase, gene pyrH (Lxx12460), UniProt Q6AEV5, EC 2.7.4.22
  UMP + ATP = UDP + ADP [RHEA:24400]
  Regulation: Inhibited by UTP.
  Location: Cytoplasm
  Function: Catalyzes the reversible phosphorylation of UMP to UDP.
  Evidence for the pathway: by sequence model

Sub-pathway: CTP from UDP
Step 2 of 2: CTP synthase, gene pyrG (Lxx05650), UniProt Q6AGG5, EC 6.3.4.2
  UTP + L-glutamine + ATP + H2O = CTP + L-glutamate + ADP + phosphate + 2 H(+) [RHEA:26426]
  L-glutamine + H2O = L-glutamate + NH4(+) [RHEA:15889]
  UTP + NH4(+) + ATP = CTP + ADP + phosphate + 2 H(+) [RHEA:16597]
  Regulation: Allosterically activated by GTP, when glutamine is the substrate; GTP has no effect on the reaction when ammonia is the substrate. The allosteric effector GTP functions by stabilizing the protein conformation that binds the tetrahedral intermediate(s) formed during glutamine hydrolysis. Inhibited by the product CTP, via allosteric rather than competitive inhibition.
  Evidence for the pathway: by sequence model
